A human signalling or metabolic network element (an asterisk marks a variant)

## Definition
DA -- MAO -> DOPAL

## Steps
1) DA (Dopamine) is converted or moved to DOPAL (3, 4-Dihydroxyphenylacetaldehyde) by MAO (MAOA, MAOB).

## Metabolites
- Dopamine (C03758)
- 3,4-Dihydroxyphenylacetaldehyde (C04043)

## Genes
- MAOA; monoamine oxidase A (GeneID 4128)
- MAOB; monoamine oxidase B (GeneID 4129)

The network described above: DOPAL generation
KEGG network element N01038, Homo sapiens
Type: Reference

## Network maps
- Dopamine metabolism (nt06422)
- Parkinson disease (nt06463)

## Pathways
- Tyrosine metabolism (hsa00350)

## References
- Burbulla LF and Krainc D. The role of dopamine in the pathogenesis of GBA1-linked Parkinson's disease. Neurobiol Dis 132:104545 (2019) doi:10.1016/j.nbd.2019.104545
- Segura-Aguilar J. On the role of endogenous neurotoxins and neuroprotection in Parkinson's disease. Neural Regen Res 12:897-901 (2017) doi:10.4103/1673-5374.208560
